Regulated operon: yqfQ
Species: Bacillus subtilis 168
Database: DBTBS 4.1

Genes
Genes Synonyms Direction Genome position Function COG ID
yqfQ
+ 2595669..2596412

 

Operon evidence: Genome analysis
Reference: Kuwana R, et al. (2002)

Promoters

Binding factor Regulation Location Absolute position Binding seq.(cis-element) Experimental evidence
SigK Promoter ND ND ND Kuwana R, et al. (2002): SDS-PAGE, RG

Terminator

Terminator sequence Absolute position Position from stop codon Free energy [kcal/mol] Downstream of
CAGAAGAATGCAAGAATAGAGCCGTTTGATTACGGCTTTTTATATTGCCTT
                    >>>>>      <<<<<
2596473..2596488
61..76
-8.0
yqfQ
